PDHX
Type: protein
Organism: Homo sapiens
Identifier: O00330
Protein name: Pyruvate dehydrogenase protein X component, mitochondrial

Targets:
- PDHX down-regulates the activity of CDX2 by binding. PMID 12783165
- PDHX down-regulates the activity of PAX6 by binding. PMID 12783165
- PDHX is a component of PDH (complex). PMID 20160912
- PDHX increases the expression of INS by transcriptional regulation (indirect). PMID 12783165
- PDHX represses the expression of GCG by transcriptional regulation (indirect). PMID 12783165